SO1393 regulon
Shewanella loihica PV-4, RegPrecise 3

Regulator family: TetR
Regulator locus tag: Shew_1679
Regulog: SO1393 - Shewanellaceae
Regulator type: Transcription factor
Regulation mode: repressor
Size: 2 genes in 2 operons
Method: comparative genomics reconstruction; positions are relative to the first gene's start codon

Regulated operons:
Operon SO1392
  Sites: GGTAGACCAAGTTGTCTACT at -97 (score 6.5); GGTAGACAGACTTGTCTACA at -71 (score 5.7)
  SO1392 (Shew_1680): hypothetical HPP domain-containing protein
Operon SO1393
  Sites: TGTAGACAAGTCTGTCTACC at -77 (score 5.7); AGTAGACAACTTGGTCTACC at -51 (score 6.5)
  SO1393 (Shew_1679): Transcriptional regulator, TetR family
